PPM1K (Homo sapiens): relations recorded in HumanCyc
These relations were computed from reaction records, so a cited paper may support only one of the underlying steps.

PPM1K catalyses a step that precedes the step catalysed by GALNT1 [PMID 7592619, 8690719]; GALNT10; GALNT11; GALNT12; GALNT13; GALNT14; GALNT15; GALNT16; GALNT17; GALNT18; GALNT2; GALNT3; GALNT4; GALNT5; GALNT6; GALNT7; GALNT8; GALNT9; GALNTL6; OGT [PMID 2137449]; SELENOO [PMID 30270044].